# 1,2-Diacyl-3-beta-D-galactosyl-sn-glycerol
KEGG compound C03692
Also called: D-Galactosyldiacylglycerol; 3-beta-D-Galactosyl-1,2-diacylglycerol; Monogalactosyldiglyceride; Monogalactosyl-diacylglycerol; MGDG; Galbeta1->3acyl2Gro; 3-(beta-D-Galactosyl)-1,2-diacyl-sn-glycerol; 1,2-Diacyl-3-O-(beta-D-galactopyranosyl)-sn-glycerol

Properties:
* Formula: C11H16O10R2

Reactions:
* UDP-alpha-D-galactose + 1,2-Diacyl-sn-glycerol <=> UDP + 1,2-Diacyl-3-beta-D-galactosyl-sn-glycerol (R02691, EC 2.4.1.46)
* 1,2-Diacyl-3-beta-D-galactosyl-sn-glycerol + 2 H2O <=> 3-beta-D-Galactosyl-sn-glycerol + 2 Carboxylate (R03467, EC 3.1.1.26)
* CMP-N-acetylneuraminate + 1,2-Diacyl-3-beta-D-galactosyl-sn-glycerol <=> CMP + 1,2-Diacyl-3-[3-(alpha-D-N-acetylneuraminyl)-beta-D-galactosyl]-sn-glycerol (R03468, EC 2.4.3.5)
* 1,2-Diacyl-3-beta-D-galactosyl-sn-glycerol + UDP-alpha-D-galactose <=> Digalactosyl-diacylglycerol + UDP (R04469, EC 2.4.1.241)
* Digalactosyl-diacylglycerol + H2O <=> 1,2-Diacyl-3-beta-D-galactosyl-sn-glycerol + D-Galactose (R04470, EC 3.2.1.22)
* 3-beta-D-Galactosyl-sn-glycerol + 2 Fatty acid <=> 1,2-Diacyl-3-beta-D-galactosyl-sn-glycerol + 2 H2O (R04471, EC 3.1.1.26)
* 2 1,2-Diacyl-3-beta-D-galactosyl-sn-glycerol <=> 1,2-Diacyl-3-O-[beta-D-galactosyl-(1->6)-beta-D-galactosyl]-sn-glycerol + 1,2-Diacyl-sn-glycerol (R04472, EC 2.4.1.184)
* Acyl-[acyl-carrier protein] + 2-Acyl-3-O-(beta-D-galactosyl)-sn-glycerol <=> Acyl-carrier protein + 1,2-Diacyl-3-beta-D-galactosyl-sn-glycerol (R04473, EC 2.3.1.141)
* 2 1,2-Diacyl-3-beta-D-galactosyl-sn-glycerol <=> 2-Acyl-3-O-(beta-D-galactosyl)-sn-glycerol + Acyl1-monogalactosyl-diacylglycerol (R04474, EC 2.3.1.134)
* 3-D-Glucosyl-1,2-diacylglycerol <=> 1,2-Diacyl-3-beta-D-galactosyl-sn-glycerol (R11080, EC 5.1.3.34)

Pathways:
* Glycerolipid metabolism (map00561)
* Metabolic pathways (map01100)

Classification:
* Compounds with biological roles > Lipids > Glycolipids > Glyceroglycolipids
* Lipids > GL  Glycerolipids > GL05 Glycosyldiradylglycerols > GL0501 Glycosyldiacylglycerols

Comment:
* Generic compound in reaction hierarchy

Cross-references:
* PubChem: 6466
